LncRNAs activate (e.g
Crosstalk mechanisms between the WNT signaling pathway and long non-coding RNAs. Vasiliki Zarkou, et al. Noncoding RNA Res. 2018 Jun;3(2):42-53. PMC6096407, Fig. 3

LncRNAs activate (e.g. NBAT1) or repress (e.g. Lnc4a) gene expression by modulating the recruitment of chromatin-modifying complexes to their DNA targets.

Text mining of the figure suggests these Homo sapiens genes: MIR34A, TCF7, NBAT1, PHB2, CTNNB1, DNMT3A, HDAC1, DKK1
